Recon3D: Valine, leucine, and isoleucine metabolism
Organism: Homo sapiens
45 reactions and 41 genes.

1. Leucine transaminase, EC 2.6.1.42, 2.6.1.6, 2.6.1.67
   2-Oxoglutarate + L-Leucine <-> 4-Methyl-2-oxopentanoate + L-Glutamate  (cytosol)
   Genes: BCAT1

2. RE1266C
   4-Methyl-2-oxopentanoate + O2 -> Beta-hydroxy-beta-methylbutyrate + CO2 + H+  (cytosol)

3. Valine transaminase, EC 2.6.1.42, 2.6.1.6
   2-Oxoglutarate + L-Valine <-> 3-Methyl-2-oxobutanoate + L-Glutamate  (cytosol)
   Genes: BCAT1

4. Formation of 2-Hydroxy-Isovalerate
   3-Methyl-2-oxobutanoate + H+ + NADH <-> 2-Hydroxy-Isovalerate + NAD+  (cytosol)
   Genes: (LDHB and LDHA) or LDHAL6A or LDHC or LDHA or LDHC or UEVLD or LDHB or LDHAL6B

5. Isoleucine transaminase, EC 2.6.1.42
   2-Oxoglutarate + L-Isoleucine <-> (S)-3-Methyl-2-oxopentanoate + L-Glutamate  (cytosol)
   Genes: BCAT1

6. Formation of 2-Hydroxy-3-Methyl-Valerate
   (S)-3-Methyl-2-oxopentanoate + H+ + NADH <-> 2-Hydroxy-3-Methyl-Valerate + NAD+  (cytosol)
   Genes: (LDHB and LDHA) or LDHAL6A or LDHC or LDHA or LDHC or UEVLD or LDHB or LDHAL6B

7. Formation of 3-Hydroxy-Isovalerate
   3-Hydroxyisovaleryl Coenzyme A + H2O -> 3-Hydroxyisovaleric Acid + CoA + H+  (mitochondria)

8. Formation of 3-Hydroxy-3-Methyl-Glutarate
   H2O + Hydroxymethylglutaryl CoA -> 3-Hydroxy-3-Methyl-Glutarate + CoA + H+  (cytosol)

9. Formation of 3-Methyl-Glutarate
   3-Methyl-Glutaconate + H+ + NADPH -> 3-Methyl-Glutarate + NADP+  (cytosol)

10. Glycine N-Acyltransferase, Phenylacetate
   Glycine + Phenylacetyl-CoA -> CoA + H+ + Phenylacetylglycine  (cytosol)

11. Dihydrolipoyllysine-residue (2-methylpropanoyl)transferase, Isobutyryl-CoA forming, EC 2.3.1.168
   S-(2-Methylpropanoyl)-dihydrolipoamide + CoA -> Dihydrolipoamide + Isobutyryl-CoA  (mitochondria)
   Genes: DBT

12. 2-methylacyl-coa dehydrogenase, 2-Methylprop-2-enoyl-CoA forming, EC 1.3.99.3
   FAD + Isobutyryl-CoA -> 2-Methylprop-2-enoyl-CoA + FADH2  (mitochondria)
   Genes: ACADM or ACAD8

13. Enoyl-coa hydratase, 3-Hydroxyisobutyryl-CoA forming, EC 4.2.1.17
   2-Methylprop-2-enoyl-CoA + H2O <-> (S)-3-Hydroxyisobutyryl-CoA  (mitochondria)
   Genes: ECHS1 or (HADHA and HADHB)

14. 3-hydroxyisobutyryl-CoA hydrolase, mitochondrial, EC 3.1.2.4
   (S)-3-Hydroxyisobutyryl-CoA + H2O -> 3-Hydroxy-2-methylpropanoate + CoA + H+  (mitochondria)

15. 3-hydroxyisobutyrate dehydrogenase, mitochondrial, EC 1.1.1.31
   3-Hydroxy-2-methylpropanoate + NAD+ <-> 2-Methyl-3-oxopropanoate + H+ + NADH  (mitochondria)
   Genes: HIBADH

16. Methylmalonate-semialdehyde dehydrogenase, EC 1.2.1.27
   2-Methyl-3-oxopropanoate + CoA + NAD+ -> CO2 + NADH + Propanoyl-CoA  (mitochondria)
   Genes: ALDH6A1

17. Acetyl-CoA C-acyltransferase, EC 2.3.1.9, 2.3.1.16
   2-Methyl-3-acetoacetyl-CoA + CoA <-> Acetyl-CoA + Propanoyl-CoA  (mitochondria)
   Genes: ACAT1 or HADHB or ACAA2

18. Acetylation of Leucine
   Acetyl-CoA + L-Leucine -> N-Acetylleucine + CoA + H+  (mitochondria)

19. Acetylation of Isoleucine
   Acetyl-CoA + L-Isoleucine -> Acetyl Isoleucine (Chemspider Id: 9964364) + CoA + H+  (mitochondria)

20. Malonate-semialdehyde dehydrogenase (acetylating), mitochondrial, EC 1.2.1.18
   2-Methyl-3-oxopropanoate + CoA + NAD+ -> H+ + (R)-Methylmalonyl-CoA + NADH  (mitochondria)

21. Methylmalonyl-CoA epimerase/racemase, EC 5.1.99.1
   (R)-Methylmalonyl-CoA <-> (S)-Methylmalonyl-CoA  (mitochondria)
   Genes: MCEE

22. Methylmalonyl-CoA decarboxylase, mitochondrial, EC 4.1.1.9, 4.1.1.41
   H+ + (S)-Methylmalonyl-CoA -> CO2 + Propanoyl-CoA  (mitochondria)
   Genes: MLYCD

23. (S)-Methylmalonyl-CoA hydrolase Propanoate metabolism EC:3.1.2.17
   H2O + (S)-Methylmalonyl-CoA <-> Methylmalonate + CoA + H+  (mitochondria)

24. (S)-Methylmalonate semialdehyde:NAD+ oxidoreductase Valine, leucine and isoleucine degradation EC:1.2.1.3
   2-Methyl-3-oxopropanoate + H2O + NAD+ <-> Methylmalonate + 2 H+ + NADH  (mitochondria)
   Genes: ALDH3A2 or ALDH2 or ALDH1B1 or ALDH9A1 or ALDH7A1

25. Methylmalonyl-CoA mutase, EC 5.4.99.2
   (R)-Methylmalonyl-CoA <-> Succinyl-CoA  (mitochondria)
   Genes: MMUT

26. 3-oxoacid CoA-transferase, EC 2.8.3.5
   Acetoacetate + Succinyl-CoA -> Acetoacetyl-CoA + Succinate  (mitochondria)
   Genes: OXCT1 or OXCT2

27. L-3-aminoisobutyrate transaminase, mitochondrial, EC 2.6.1.40
   2-Methyl-3-oxopropanoate + L-Glutamate <-> L-3-Amino-isobutanoate + 2-Oxoglutarate  (mitochondria)
   Genes: ABAT or ABAT

28. Isoleucine transaminase  mitochondrial, EC 2.6.1.42
   2-Oxoglutarate + L-Isoleucine <-> (S)-3-Methyl-2-oxopentanoate + L-Glutamate  (mitochondria)
   Genes: BCAT2

29. 2-oxoisovalerate dehydrogenase (acylating; 3-methyl-2-oxopentanoate), mitochondrial, EC 1.2.1.25
   (S)-3-Methyl-2-oxopentanoate + CoA + NAD+ -> 2-Methylbutanoyl-CoA + CO2 + NADH  (mitochondria)
   Genes: (DBT and (BCKDHB and BCKDHA) and DLD) or (DBT and DLD and (BCKDHB and BCKDHA))

30. 2-methylacyl-coa dehydrogenase, trans-2-Methylbut-2-enoyl-CoA forming, EC 1.3.99.3
   2-Methylbutanoyl-CoA + FAD -> Trans-2-Methylbut-2-enoyl-CoA + FADH2  (mitochondria)
   Genes: ACADSB or ACADM

31. Enoyl-coa hydratase, 3-Hydroxy-2-methylbutyryl-CoA forming, EC 4.2.1.17
   Trans-2-Methylbut-2-enoyl-CoA + H2O <-> (S)-3-Hydroxy-2-methylbutyryl-CoA  (mitochondria)
   Genes: ECHS1 or (HADHA and HADHB)

32. (2S,3S)-3-hydroxy-2-methylbutanoyl-CoA:NAD+ oxidoreductase, EC 1.1.1.35, 1.1.1.178
   (S)-3-Hydroxy-2-methylbutyryl-CoA + NAD+ <-> 2-Methyl-3-acetoacetyl-CoA + H+ + NADH  (mitochondria)
   Genes: HSD17B10 or EHHADH or HADH

33. Formation of 2-Methyl-3-Hydroxy-Butyrate
   (S)-3-Hydroxy-2-methylbutyryl-CoA + H2O -> 2-Methyl-3-Hydroxy-Butyrate + CoA + H+  (mitochondria)

34. (S)-2-Methylbutanoyl Coenzyme A:Acceptor 2, 3-Oxidoreductase Valine, Leucine And Isoleucine Degradation
   2-Methylbutanoyl-CoA + Ubiquinone-10 -> Trans-2-Methylbut-2-enoyl-CoA + Ubiquinol-10  (mitochondria)
   Genes: (ACADM and ACADSB) or (ACADSB and ACADS)

35. Leucine transaminase  mitochondrial, EC 2.6.1.42, 2.6.1.6, 2.6.1.67
   2-Oxoglutarate + L-Leucine <-> 4-Methyl-2-oxopentanoate + L-Glutamate  (mitochondria)
   Genes: BCAT2

36. 2-oxoisovalerate dehydrogenase (acylating; 4-methyl-2-oxopentaoate), mitochondrial, EC 1.2.1.25
   4-Methyl-2-oxopentanoate + CoA + NAD+ -> CO2 + Isovaleryl-CoA + NADH  (mitochondria)
   Genes: (DBT and (BCKDHB and BCKDHA) and DLD) or (DBT and DLD and (BCKDHB and BCKDHA))

37. Isovaleryl-coa dehydrogenase, EC 1.3.99.10, 1.3.8.7, 1.3.8.4
   FAD + Isovaleryl-CoA -> 3-Methylbut-2-enoyl-CoA + FADH2  (mitochondria)
   Genes: IVD

38. Methylcrotonoyl-CoA carboxylase, mitochondrial, EC 6.4.1.4
   3-Methylbut-2-enoyl-CoA + ATP + Bicarbonate -> 3-Methylglutaconyl-CoA + ADP + H+ + Phosphate  (mitochondria)
   Genes: MCCC1 and MCCC2

39. Methylglutaconyl-coa hydratase, EC 4.2.1.18
   3-Methylglutaconyl-CoA + H2O <-> Hydroxymethylglutaryl CoA  (mitochondria)
   Genes: AUH

40. Formation of 3-Methyl-Glutaconate
   3-Methylglutaconyl-CoA + H2O -> 3-Methyl-Glutaconate + CoA + H+  (mitochondria)

41. 3-Methylbutanoyl Coenzyme A: (Acceptor) 2, 3-Oxidoreductase Valine, Leucine And Isoleucine Degradation
   Isovaleryl-CoA + Ubiquinone-10 -> 3-Methylbut-2-enoyl-CoA + Ubiquinol-10  (mitochondria)
   Genes: ACADM or IVD

42. Valine transaminase  mitochondiral, EC 2.6.1.42, 2.6.1.6
   2-Oxoglutarate + L-Valine <-> 3-Methyl-2-oxobutanoate + L-Glutamate  (mitochondria)
   Genes: BCAT2

43. 2-oxoisovalerate dehydrogenase (acylating; 3-methyl-2-oxobutanoate), mitochondrial, EC 1.2.1.25
   3-Methyl-2-oxobutanoate + CoA + NAD+ -> CO2 + Isobutyryl-CoA + NADH  (mitochondria)
   Genes: (DBT and (BCKDHB and BCKDHA) and DLD) or (DBT and DLD and (BCKDHB and BCKDHA))

44. 2-Methylpropanoyl Coenzyme A:Oxygen 2, 3-Oxidoreductase Valine, Leucine And Isoleucine Degradation
   Isobutyryl-CoA + Ubiquinone-10 -> 2-Methylprop-2-enoyl-CoA + Ubiquinol-10  (mitochondria)
   Genes: ACADS

45. (S)-3-Hydroxyisobutyryl Coenzyme A Hydro-Lyase Valine, Leucine And Isoleucine Degradation
   2-Methylprop-2-enoyl-CoA + H2O -> 3-Hydroxyisobutyryl Coenzyme A  (mitochondria)
   Genes: HADHA and EHHADH and ECHS1